Organism: Enterobacter sp. 638
Source: RegPrecise 3
Regulator type: Transcription factor
Regulation mode: repressor (activator)
Size: 4 genes in 1 operons
Method: comparative genomics reconstruction; positions are relative to the first gene's start codon

Regulated operons:
Operon nanA-nanT-nanK-yhcH
  Site: CTGGTATAACAGGTATAAAGGTA at -57 (score 8.2)
  nanA (Ent638_3661): N-acetylneuraminate lyase (EC 4.1.3.3)
  nanT (Ent638_3660): Sialic acid transporter (permease) NanT
  nanK (Ent638_3659): N-acetylmannosamine kinase (EC 2.7.1.60)
  yhcH (Ent638_3658): Uncharacterized protein yhcH

Regulon: NanR regulon
Biological process: Sialic acid utilization
Effector: N-acetylneuraminic acid
Regulator family: GntR/Others
Regulator locus tag: Ent638_3662
Regulog: NanR - Enterobacteriales
